Pathway figure: Antibiotic-Induced Changes in the Intestinal Microbiota and Disease
Paper: Antibiotic-Induced Changes in the Intestinal Microbiota and Disease. Simone Becattini, et al. Trends Mol Med. ;22(6):458-478. PMC4885777, F1

Caption: The gut microbiota is separated from the intestinal epithelium by a thin layer of mucus, secreted by Goblet cells in a microbiota- and NLRP6-dependent manner. The mucus layer has a different structure in small and large intestine (not depicted in the figure). Microbial-associated molecular patterns (MAMPS) can be sensed by IECs as well as by myeloid cells in the lamina propria and induce a variety of effects, including tissue repair, and production of antimicrobial peptides such as RegIIIγ in intestinal epithelial and Paneth cells through a DC-ILC axis. Luminal ATP and SAA/IL1β produced by IECs and DCs in response to adhesion of segmented filamentous bacteria (SFB) promote Th17 development. Antigens presented during this process are largely derived from SFB. Treg induction is also regulated by bacterial cues. Clostridia of the IV and XIVa groups induce Tregs in a TGFβ-dependent manner. Short chain fatty acids (SCFA) promote Treg differentiation by acting directly on T cells and indirectly on DCs. Macrophages in the lamina propria are involved in a pathway that includes also ILCs (not shown) resulting in production of IL-10 and Retinoic Acid (RA), and also sustaining expansion of Tregs. All pathways illustrated in the figure were shown to be affected by the use of antibiotics, leading to a lack of homeostasis, an increased sensitivity to infection and an increase in the severity of various conditions, as in the case of allergy.
